FKBP4
Organism: Homo sapiens

Complexes listed under this subunit:
1. HT_DM_Cluster487: FKBP4, FKBP5, GLMN [Compleat; PMID 22036573]
2. FKBP4 x2 [PDB; PDB:4tw8, PDB:1n1a, PDB:4lav, PDB:4law, PDB:1p5q]
3. HT_SC_Cluster167: FKBP6, FKBP1A, FKBP1B, FKBP4, NFX1, FKBP5, FKBP1C, NFXL1 [Compleat]